MNXR167619: reaction in the MetaNetX namespace

Reaction: (19Z,22Z,25Z,28Z)-tetratriacontatetraenoyl-CoA (MNXM145949) + NADP(+) (MNXM5) = (2E,19Z,22Z,25Z,28Z)-tetratriacontapentaenoyl-CoA (MNXM145980) + H(+) (MNXM1) + NADPH (MNXM738702)
Mass and charge balanced.
Compounds:
- (19Z,22Z,25Z,28Z)-tetratriacontatetraenoyl-CoA (MNXM145949; chebi:74291), C55H90N7O17P3S, charge -4, SMILES CCCCC/C=C\C/C=C\C/C=C\C/C=C\CCCCCCCCCCCCCCCCCC(=O)SCCNC(=O)CCNC(=O)[C@H](O)C(C)(C)COP(=O)([O-])OP(=O)([O-])OC[C@H]1O[C@@H](N2C=NC3=C2N=CN=C3N)[C@H](O)[C@@H]1OP(=O)([O-])[O-]
- NADP(+) (MNXM5; chebi:58349), C21H25N7O17P3, charge -3, SMILES NC(=O)C1=CC=C[N+]([C@@H]2O[C@H](COP(=O)([O-])OP(=O)([O-])OC[C@H]3O[C@@H](N4C=NC5=C4N=CN=C5N)[C@H](OP(=O)([O-])[O-])[C@@H]3O)[C@@H](O)[C@H]2O)=C1
- (2E,19Z,22Z,25Z,28Z)-tetratriacontapentaenoyl-CoA (MNXM145980; chebi:76436), C55H88N7O17P3S, charge -4, SMILES CCCCC/C=C\C/C=C\C/C=C\C/C=C\CCCCCCCCCCCCCCC/C=C/C(=O)SCCNC(=O)CCNC(=O)[C@H](O)C(C)(C)COP(=O)([O-])OP(=O)([O-])OC[C@H]1O[C@@H](N2C=NC3=C2N=CN=C3N)[C@H](O)[C@@H]1OP(=O)([O-])[O-]
- H(+) (MNXM1; mnx:PROTON), H, charge 1, SMILES [H+]
- NADPH (MNXM738702; chebi:57783), C21H26N7O17P3, charge -4, SMILES NC(=O)C1=CN([C@@H]2O[C@H](COP(=O)([O-])OP(=O)([O-])OC[C@H]3O[C@@H](N4C=NC5=C4N=CN=C5N)[C@H](OP(=O)([O-])[O-])[C@@H]3O)[C@@H](O)[C@H]2O)C=CC1

The same reaction in each source database:
- Rhea 39403: (2E,19Z,22Z,25Z,28Z)-tetratriacontapentaenoyl-CoA + NADPH + H(+) = (19Z,22Z,25Z,28Z)-tetratriacontatetraenoyl-CoA + NADP(+)
